Pathway figure: Ionizing Radiation-Induced Ferroptosis Based on Nanomaterials
Paper: Ionizing Radiation-Induced Ferroptosis Based on Nanomaterials. Shenghong Zhang, et al. Int J Nanomedicine. 2022;17:3497-3507. PMC9364940, F1
Possible Homo sapiens genes, matched automatically to the figure's text: ACSL4, LPCAT3, CGAS, ATM, GPX4, SLC7A11

Caption: Mechanisms of ferroptosis induced by IR. It mainly affects ferroptosis through 5 pathways.1: IR not only causes excess ROS to induce ferroptosis by triggering radiolysis of cellular water and stimulating oxidative, altering mitochondrial structure or function. 2: IR can mediate lipid peroxidation and induce ferroptosis by upregulating the expression of ACSL4. 3: IR induced DNA damage, inhibited the expression of SLC7A11, weakened the ferroptosis defense system mediated by the SLC7A11-GSH-GPX4 signaling axis, and further promoted ferroptosis. 4: IR-induced DNA breakage activates the cGAS-STING1 pathway, leading to autophagy-dependent ferroptosis via lipid peroxidation. 5: IR, primarily by causing ferroptosis, can promote the production of tumor cell-released particles (RT-MPs), reverse the tumor microenvironment, increase antitumor effects, and mediate bystander effects (RIBE).
